# L-arabinitol 4-dehydrogenase
EC 1.1.1.12
Class: Oxidoreductases > Acting on the CH-OH group of donors > With NAD+ or NADP+ as acceptor
Systematic name: L-arabinitol:NAD+ 4-oxidoreductase (L-xylulose-forming)
Also called: pentitol-DPN dehydrogenase (ambiguous); L-arabitol dehydrogenase

Reaction
* L-arabinitol + NAD+ = L-xylulose + NADH + H+

Reactions in KEGG
* L-Arabitol + NAD+ <=> L-Xylulose + NADH + H+ (R01903)

Substrates
* L-arabinitol; NAD+

Products
* L-xylulose; NADH; H+

Pathways
* Pentose and glucuronate interconversions (map00040)
* Metabolic pathways (map01100)

Orthologs
* L-arabinitol 4-dehydrogenase (LADA, K25880)

History
* EC 1.1.1.12 created 1961

References
* CHIANG C and KNIGHT SG. A new pathway of pentose metabolism. Biochem Biophys Res Commun 3:554-9 (1960) PMID:13692998
* CHIANG C and KNIGHT SG. L-Arabinose metabolism by cell-free extracts of Penicillium chrysogenum. Biochim Biophys Acta 46:271-8 (1961) PMID:13692999
